MNXR107553: N,N-dimethylformamide amidohydrolase

Reaction: formate (MNXM39) + dimethylamine (MNXM796) = N,N-dimethylformamide (MNXM4692) + H2O (WATER)
Mass and charge balanced.
Compounds:
- formate (MNXM39; chebi:15740), CHO2, charge -1, SMILES [H]C(=O)[O-]
- dimethylamine (MNXM796; chebi:58040), C2H8N, charge 1, SMILES C[NH2+]C
- N,N-dimethylformamide (MNXM4692; chebi:17741), C3H7NO, charge 0, SMILES CN(C)C=O
- H2O (WATER; mnx:WATER), H2O, charge 0, SMILES [H]O[H]
EC numbers: 3.5.1.56 (N,N-dimethylformamidase)

The same reaction in each source database:
- KEGG R02509 (N,N-dimethylformamide amidohydrolase): N,N-Dimethylformamide + H2O <=> Dimethylamine + Formate
- MetaCyc NN-DIMETHYLFORMAMIDASE-RXN: H2O + N,N-Dimethylformamide = dimethylamine + formate
- Rhea 19517: N,N-dimethylformamide + H2O = dimethylamine + formate
- ModelSEED rxn01817 (N,N-Dimethylformamide amidohydrolase; DMFase; N,N-dimethylformamidase; N,N-dimethylformamide amidohydrolase; R02509; dimethylformamidase): H2O + DMF = Formate + (CH3)2NH
